Reaction: H+ + NADPH + Crotonyl-N-acetylcysteamine <-> NADP+ + Butanoyl-N-acetylcysteamine (SABIO-RK)
MetaNetX Reaction: MNXR131998

Staphylococcus aureus: enoyl-[acyl-carrier-protein] reductase (NADPH, A-specific) (EC 1.3.1.39), fabI (Q9RMI3). Source: Inhibition of the Staphylococcus aureus NADPH-dependent enoyl-acyl carrier protein reductase by triclosan and hexachlorophene (PMID 10671494).
  H+ + NADPH + Crotonyl-N-acetylcysteamine => NADP+ + Butanoyl-N-acetylcysteamine; recombinant; pH 7.5, 25 °C; concentration(NADPH) 0.0002 M, Km(Crotonyl-N-acetylcysteamine) 0.008 ± 0.0003 M, concentration(unknown compound) 0.02 mg/ml, Vmax 5e-06 ± 1.667e-06 mol s^-1 g^-1